CD38 in the age of COVID-19: a medical perspective
CD38 in the age of COVID-19: a medical perspective. Alberto L. Horenstein, et al. Physiol Rev. 2021 Oct 1;101(4):1457-1486. PMC8313238, F4

Pathways for NAD+ biogenesis and consumption. Intracellular NAD+ is synthesized either from tryptophan (de novo pathway) or from nicotinamide riboside (NR), nicotinamide (NAM), or nicotinic acid (NA) (salvage pathways). Once internalized, NAM and NR merge at the step of nicotinamide mononucleotide (NMN), which is converted into NAD+. NA is converted to NA adenine dinucleotide (NAAD) and then to NAD+. Depletion of NAD+ is associated with enzymatic reactions that take place intracellularly: CD38/NAD+-glycohydrolase, poly(ADP-ribose)polymerases (PARPs), and Sirtuins. NAD+ is also used as a cofactor by S-adenosylmethionine (SAM) for 1) the generation of intracellular adenosine from methionine, and 2) the activity of a viral SAM-dependent methyl transferase (MTase) enzyme, composed by the severe acute respiratory syndrome coronavirus 2 (SARS-CoV-2) nonstructural proteins (nsp) 14 and 16, active for viral cap formation during viral replication. Extracellular NAD+ is metabolized by CD38, the first enzyme within a purinergic signaling cascade that, together with CD203 and CD73, generates exogenous adenosine.

Possible Mus musculus genes, matched automatically to the figure's text: nr, Cd38, Nampt
